Organism: Arabidopsis thaliana
Source: PlantGSEA

Genes (26):
AT5G35200, TPPG, LP1, CAC2, AT1G77810, CYCP1;1, GAPA, FLA2, AT5G27290, AT1G51400, DWF1, TET7, APG1, GPX1, CRD1, AT5G55620, PSB27, AT2G17760, MEE59, AT5G35170, AT1G74470, AT1G66100, PLR1, CID6, GAPC2,
ATGLR1.2

Gene set: ATIAS_PATHOGEN_NETWORK_CLUSTER_12
Enriched GO terms:plastid part; organelle membrane from  Atias et al. BMC Syst Biol. 2009; 3: 86
Collection: other
